An enzyme

[Reaction]
* dTDP-beta-L-rhodosamine + aklavinone = dTDP + aclacinomycin T

[Reactions in KEGG]
* Aklavinone + dTDP-beta-L-rhodosamine <=> Aclacinomycin T + dTDP (R09331)

[Substrates]
* dTDP-beta-L-rhodosamine; aklavinone

[Products]
* dTDP; aclacinomycin T

[Pathways]
* Biosynthesis of type II polyketide products (map01057)
* Biosynthesis of secondary metabolites (map01110)

This enzyme is aklavinone 7-L-rhodosaminyltransferase.
EC 2.4.1.326
Class: Transferases > Glycosyltransferases > Hexosyltransferases
Systematic name: dTDP-beta-L-rhodosamine:aklavinone 7-alpha-L-rhodosaminyltransferase (configuration-inverting)
Also called: AknS/AknT; aklavinone 7-beta-L-rhodosaminyltransferase; dTDP-beta-L-rhodosamine:aklavinone 7-alpha-L-rhodosaminyltransferase

[Comment]
* Isolated from the bacterium Streptomyces galilaeus. Forms a complex with its accessory protein AknT, and has very low activity in its absence. The enzyme can also use dTDP-2-deoxy-beta-L-fucose. Involved in the biosynthesis of other aclacinomycins.

[Orthologs]
* aklavinone 7-alpha-L-rhodosaminyltransferase (aknS, K15946)

[History]
* EC 2.4.1.326 created 2014, modified 2015

[References]
* Lu W et al. AknT is an activating protein for the glycosyltransferase AknS in L-aminodeoxysugar transfer to the aglycone of aclacinomycin A. Chem Biol 12:527-34 (2005) PMID:15911373
* Leimkuhler C et al. Characterization of rhodosaminyl transfer by the AknS/AknT glycosylation complex and its use in reconstituting the biosynthetic pathway of aclacinomycin A. J Am Chem Soc 129:10546-50 (2007) PMID:17685523
